Inhibition, Cyclooxygenase activity leads to Reduced, Prostaglandins, ovary
Key event relationship 686, AOP-Wiki
Upstream event: Inhibition, Cyclooxygenase activity
Downstream event: Reduced, Prostaglandins, ovary

Part of:
- Cyclooxygenase inhibition leading to reproductive dysfunction (AOP 63)